Organism: Homo sapiens

Regulation collected from pathway and interaction resources:
- ESRRG (Estrogen-related receptor gamma) induces transcription of [this gene product] [TransmiR; PMID 18776219]
- MEF2A (Myocyte-specific enhancer factor 2A) regulates transcription of [this gene product] [TransmiR; PMID 23154418]
- NR0B2 (Nuclear receptor subfamily 0 group B member 2) represses transcription of [this gene product] [TransmiR; PMID 18776219]
- SMAD3 (SMAD family member 3) induces transcription of [this gene product] [TransmiR; PMID 23868013]
- TGFB1 (Transforming growth factor beta-1 proprotein) induces transcription of [this gene product] [TransmiR; PMID 25750628]

Target: hsa-miR-433-5p
Identifier: MIMAT0026554